BioModels BIOMD0000000449: Brännmark2013 - Insulin signalling in human adipocytes (diabetic condition)

Organism: Homo sapiens
Publication: PMID 23400783
Annotated as: GO:0032869, DOID:9352

Brännmark2013 - Insulin signalling in human adipocytes (diabetic condition)
The paper describes insulin signalling in human adipocytes under normal and diabetic states using mathematical models based on experimental data. This model corresponds to insulin signalling under diabetic condtion
This model is described in the article:
Insulin Signaling in Type 2 Diabetes: EXPERIMENTAL AND MODELING ANALYSES REVEAL MECHANISMS OF INSULIN RESISTANCE IN HUMAN ADIPOCYTES.
Brännmark C, Nyman E, Fagerholm S, Bergenholm L, Ekstrand EM, Cedersund G, Strålfors P.
J Biol Chem. 2013 Apr 5;288(14):9867-80.
Abstract:
Type 2 diabetes originates in an expanding adipose tissue that for unknown reasons becomes insulin resistant. Insulin resistance reflects impairments in insulin signaling, but mechanisms involved are unclear because current research is fragmented. We report a systems level mechanistic understanding of insulin resistance, using systems wide and internally consistent data from human adipocytes. Based on quantitative steady-state and dynamic time course data on signaling intermediaries, normally and in diabetes, we developed a dynamic mathematical model of insulin signaling. The model structure and parameters are identical in the normal and diabetic states of the model, except for three parameters that change in diabetes: (i) reduced concentration of insulin receptor, (ii) reduced concentration of insulin-regulated glucose transporter GLUT4, and (iii) changed feedback from mammalian target of rapamycin in complex with raptor (mTORC1). Modeling reveals that at the core of insulin resistance in human adipocytes is attenuation of a positive feedback from mTORC1 to the insulin receptor substrate-1, which explains reduced sensitivity and signal strength throughout the signaling network. Model simulations with inhibition of mTORC1 are comparable with experimental data on inhibition of mTORC1 using rapamycin in human adipocytes. We demonstrate the potential of the model for identification of drug targets, e.g. increasing the feedback restores insulin signaling, both at the cellular level and, using a multilevel model, at the whole body level. Our findings suggest that insulin resistance in an expanded adipose tissue results from cell growth restriction to prevent cell necrosis.

Compartments: cellvolume (size 1) GO:0005623

Species
- IR: initial 49.9345; UniProt P06213 INSR
- IRp: initial 0.000931222; UniProt P06213 INSR; KEGG C00562
- IRins: initial 0; UniProt P06213 INSR
- IRip: initial 0.011815; UniProt P06213 INSR; KEGG C00562
- IRi: initial 0.0527894; UniProt P06213 INSR
- IRS1: initial 86.2419; UniProt P35568 IRS1
- IRS1p: initial 0.000952724; UniProt P35568 IRS1; KEGG C00562
- IRS1p307: initial 0.00891531; UniProt P35568 IRS1; KEGG C00562
- IRS1307: initial 13.7482; UniProt P35568 IRS1
- X: initial 99.9987; CHEBI:36080; FMA:74531
- Xp: initial 0.00132871; KEGG C00562; FMA:74531
- PKB: initial 78.0219; UniProt P31751 AKT2
- PKB308p: initial 12.2197; UniProt P31751 AKT2; KEGG C00562
- PKB473p: initial 9.69634; UniProt P31751 AKT2; KEGG C00562
- PKB308p473p: initial 0.0619925; UniProt P31751 AKT2; KEGG C00562
- mTORC1: initial 96.9271; UniProt P42345 MTOR; UniProt Q8N122 RPTOR
- mTORC1a: initial 3.07295; UniProt P42345 MTOR; UniProt Q8N122 RPTOR
- mTORC2: initial 99.9045; UniProt P42345 MTOR; UniProt Q6R327 RICTOR
- mTORC2a: initial 0.0954776; UniProt P42345 MTOR; UniProt Q6R327 RICTOR
- AS160: initial 95.4699; UniProt O60343 TBC1D4
- AS160p: initial 4.5301; UniProt O60343 TBC1D4
- GLUT4m: initial 4.58809; UniProt P14672 SLC2A4; GO:0005886
- GLUT4: initial 45.4119; UniProt P14672 SLC2A4
- S6K: initial 99.8297; UniProt P23443 RPS6KB1
- S6Kp: initial 0.170314; UniProt P23443 RPS6KB1; KEGG C00562
- S6: initial 98.2038; UniProt P62753 RPS6
- S6p: initial 1.79624; UniProt P62753 RPS6; KEGG C00562

Reactions
1. v1a: IR => IRins
   modifier: IR
   rate = IR * k1a * insulin
2. v1basal: IR => IRp
   modifier: IR
   rate = k1basal * IR
3. v1c: IRins => IRp
   modifier: IRins
   rate = IRins * k1c
4. v1d: IRp => IRip
   modifier: IRp
   rate = IRp * k1d
5. v1e: IRip => IRi
   modifiers: Xp (raises the rate), IRip
   rate = IRip * k1f * Xp
6. v1g: IRp => IR
   modifier: IRp
   rate = IRp * k1g
7. v1r: IRi => IR
   modifier: IRi
   rate = IRi * k1r
8. v2a: IRS1 => IRS1p
   modifiers: IRip (raises the rate), IRS1
   rate = IRS1 * k2a * IRip
9. v2b: IRS1p => IRS1
   modifier: IRS1p
   rate = IRS1p * k2b
10. v2c: IRS1p => IRS1p307
   modifiers: mTORC1a (raises the rate), IRS1p
   rate = IRS1p * k2c * mTORC1a * diabetes
11. v2d: IRS1p307 => IRS1p
   modifier: IRS1p307
   rate = IRS1p307 * k2d
12. v2f: IRS1p307 => IRS1307
   modifier: IRS1p307
   rate = IRS1p307 * k2f
13. v2basal: IRS1 => IRS1307
   modifier: IRS1
   rate = IRS1 * k2basal
14. v2g: IRS1307 => IRS1
   modifier: IRS1307
   rate = IRS1307 * k2g
15. v3a: X => Xp
   modifiers: IRS1p (raises the rate), X
   rate = X * k3a * IRS1p
16. v3b: Xp => X
   modifier: Xp
   rate = Xp * k3b
17. v5a: mTORC1 => mTORC1a
   modifiers: PKB308p (raises the rate), PKB308p473p (raises the rate), mTORC1
   rate = mTORC1 * (k5a1 * PKB308p473p + k5a2 * PKB308p)
18. v5b: mTORC1a => mTORC1
   modifier: mTORC1a
   rate = mTORC1a * k5b
19. v5c: mTORC2 => mTORC2a
   modifiers: IRip (raises the rate), mTORC2
   rate = mTORC2 * k5c * IRip
20. v5d: mTORC2a => mTORC2
   modifier: mTORC2a
   rate = k5d * mTORC2a
21. v4a: PKB => PKB308p
   modifiers: IRS1p (raises the rate), PKB
   rate = k4a * PKB * IRS1p
22. v4b: PKB308p => PKB
   modifier: PKB308p
   rate = k4b * PKB308p
23. v4c: PKB308p => PKB308p473p
   modifiers: mTORC2a (raises the rate), PKB308p
   rate = k4c * PKB308p * mTORC2a
24. v4e: PKB473p => PKB308p473p
   modifiers: IRS1p307 (raises the rate), PKB473p
   rate = k4e * PKB473p * IRS1p307
25. v4f: PKB308p473p => PKB473p
   modifier: PKB308p473p
   rate = k4f * PKB308p473p
26. v4h: PKB473p => PKB
   modifier: PKB473p
   rate = k4h * PKB473p
27. v6f1: AS160 => AS160p
   modifiers: PKB308p473p (raises the rate), PKB473p (raises the rate), AS160
   rate = AS160 * (k6f1 * PKB308p473p + k6f2 * PKB473p^n6 / (km6^n6 + PKB473p^n6))
28. v6b1: AS160p => AS160
   modifier: AS160p
   rate = AS160p * k6b
29. v7f: GLUT4 => GLUT4m
   modifiers: AS160p (raises the rate), GLUT4
   rate = GLUT4 * k7f * AS160p
30. v7b: GLUT4m => GLUT4
   modifier: GLUT4m
   rate = GLUT4m * k7b
31. v9f1: S6K => S6Kp
   modifiers: mTORC1a (raises the rate), S6K
   rate = S6K * k9f1 * mTORC1a^n9 / (km9^n9 + mTORC1a^n9)
32. v9b1: S6Kp => S6K
   modifier: S6Kp
   rate = S6Kp * k9b1
33. v9f2: S6 => S6p
   modifiers: S6Kp (raises the rate), S6
   rate = S6 * k9f2 * S6Kp
34. v9b2: S6p => S6
   modifier: S6p
   rate = S6p * k9b2

Rules and equations
- measuredIRp = scaleIR * (IRp + IRip)
- measuredIRint = IRi + IRip
- measuredIRS1p = scaleIRS1 * (IRS1p + IRS1p307)
- measuredIRS1307 = scaleIRS1307 * (IRS1p307 + IRS1307)
- measuredPKB308p = scalePKB308 * (PKB308p + PKB308p473p)
- measuredPKB473p = scalePKB473 * (PKB473p + PKB308p473p)
- measuredAS160p = scaleAS160 * AS160p
- measuredmTORC1a = mTORC1a
- measuredS6Kp = scaleS6K * S6Kp
- measuredS6p = scaleS6 * S6p
- measuredmTORC2a = mTORC2a
- glucoseuptake = k8 * GLUT4m * gluc + glut1 * gluc

Parameters
diabetes = 0.15; k1a = 0.6331; k1basal = 0.03683; k1c = 0.8768; k1d = 31.01; k1f = 1840; k1g = 1944; k1r = 0.5471; k2a = 3.227; k2c = 5759; k2basal = 0.04228; k2b = 3424
k2d = 280.8; k2f = 2.913; k2g = 0.2671; k3a = 0.001377; k3b = 0.09876; k4a = 5790; k4b = 34.8; k4c = 4.456; k4e = 42.84; k4f = 143.6; k4h = 0.5361; k5a1 = 1.842
k5a2 = 0.05506; k5b = 24.83; k5d = 1.06; km5 = 2.65; k5c = 0.08575; k6f1 = 2.652; k6f2 = 36.93; km6 = 30.54; n6 = 2.137; k6b = 65.18; k7f = 50.98; k7b = 2286
k8 = 724.2; glut1 = 7042; k9f1 = 0.1298; k9b1 = 0.04441; k9f2 = 3.329; k9b2 = 31; km9 = 5873; n9 = 0.9855; scaleIR = 5.202; scaleIRS1 = 0.3761; scaleIRS1ds = 14.89; scaleIRS1307 = 0.05866
scalePKB308 = 0.04356; scalePKB473 = 0.013; scaleAS160 = 0.026656; scaleGLUCOSE = 0.04051; scaleS6K = 0.7465; scaleS6 = 0.1149; gluc = 0.05; insulin = 10